LHX1 (Homo sapiens): relations recorded in Comparative Toxicogenomics Database

LHX1 is affected by 5-fluorouracil [PMID 24737281]; BKM120 [PMID 36139627]; N(alpha)-methyl-L-tryptophan [PMID 31054353]; aflatoxin B1 [PMID 28458013]; all-trans-retinoic acid [PMID 7700351, 7904966, 7909459, 10864462, 15930111, 16979153 and 7 more]; arsenite(3-) [PMID 23974009]; benzo[a]pyrene [PMID 27901495, 30157460]; calcitriol [PMID 16002434]; disodium selenite [PMID 18175754]; fonofos [PMID 22847954]; indometacin [PMID 24737281]; iron dichloride [PMID 35984750]; methylmercury chloride [PMID 34089799]; parathion [PMID 22847954]; silicon dioxide [PMID 34973136]; sotorasib [PMID 36139627]; terbufos [PMID 22847954]; titanium dioxide [PMID 34973136]; trametinib [PMID 36139627]; valproic acid [PMID 23179753, 24896083, 25979313, 26072468, 27693483].